Reaction: CO2 + (E)-5-(methylsulfanyl)pentanal oxime + 2 Flavin + 3 H2O = 2 Reduced flavin + L-dihomomethionine + 2 O2
Not balanced or not checked.
Compounds:
- CO2 (MNXM13; chebi:16526), CO2, charge 0, SMILES O=C=O
- (E)-5-(methylsulfanyl)pentanal oxime (MNXM3510; chebi:134682), C6H13NOS, charge 0, SMILES CSCCCC/C=N/O
- Flavin (MNXM729101; seedM:cpd11630), C12H9N4O2*, charge 0, SMILES [*]N1C2=CC(C)=C(C)C=C2N=C2C(=O)NC(=O)N=C21
- H2O (WATER; mnx:WATER), H2O, charge 0, SMILES [H]O[H]
- Reduced flavin (MNXM728242; seedM:cpd21035), C12H11N4O2*, charge 0, SMILES [*]N1C2=CC(C)=C(C)C=C2NC2C(=O)NC(=O)N=C21
- L-dihomomethionine (MNXM730703; chebi:134632), C7H15NO2S, charge 0, SMILES CSCCCC[C@H]([NH3+])C(=O)[O-]
- O2 (MNXM735438; chebi:15379), O2, charge 0, SMILES O=O

The same reaction in each source database:
- ModelSEED: 2 O2 + Dihomomethionine + 2 Reduced flavin = 3 H2O + CO2 + 2 H+ + 2 Flavin + 5-Methylthiopentanaldoxime

Names: homomethionine N-monooxygenase
EC numbers: 1.14.14.42 (homomethionine N-monooxygenase)
Source identifiers: ModelSEED rxn41501
MetaNetX MNXR184085
